Bacillus subtilis 168: enzymatic reactions outside pathways, EC 3.1

Source: BsubCyc

Reactions:
- a tRNA precursor + H2O => mature tRNA + a single-stranded oligoribonucleotide (EC 3.1.26.11; 3.1.26.11-RXN)
   enzyme: ribonuclease Z, encoded by rnz (BSU23840)
- adenosine 3',5'-bisphosphate + H2O => phosphate + AMP (EC 3.1.3.7; 325-BISPHOSPHATE-NUCLEOTIDASE-RXN)
   enzyme: oligoribonuclease (nanoRNAse), 3',5'-bisphosphate nucleotidase, encoded by nrnA (BSU29250)
- 1-O-methylsalicylate + H2O => H+ + salicylate + methanol (EC 3.1.1.1; RXNQT-4366)
   enzyme: carboxylesterase NP, encoded by nap (BSU05440)
- a 5S rRNA precursor + 2 H2O => a mature 5S-rRNA + 2 double-stranded oligonucleotide (EC 3.1.26.8; 3.1.26.8-RXN)
   enzyme: ribonuclease M5, encoded by rnmV (BSU00410)
- 4-nitrophenyl phosphate + H2O => phosphate + 4-nitrophenol + H+ (EC 3.1.3.41; 4-NITROPHENYLPHOSPHATASE-RXN)
   enzyme: putative p-nitrophenyl phosphatase, encoded by yutF (BSU32290)
- a double-stranded oligonucleotide + H2O => a double-stranded oligonucleotide + a nucleoside 5'-monophosphate (EC 3.1.4.1; 3.1.4.1-RXN)
   enzyme: phosphodiesterase/alkaline phosphatase D, encoded by phoD (BSU02620)
- (2R)-phospho-3-sulfolactate + H2O => (2R)-3-sulfolactate + phosphate (EC 3.1.3.71; R229-RXN)
   enzyme: 2-phosphosulfolactate phosphatase, encoded by yitC (BSU10940)
- methyl (indol-3-yl)acetate + H2O => H+ + indole-3-acetate + methanol (EC 3.1.1.1; RXN-10711)
   enzyme: carboxylesterase NP, encoded by nap (BSU05440)
- a nucleotide + H2O => a nucleoside + phosphate (EC 3.1.3.31; NUCLEOTIDASE-RXN)
   enzyme: putative nucleotidase, encoded by yqfW (BSU25090)
- a nucleoside cyclic 2',3'-monophosphate + H2O => a ribonucleoside 3'-phosphate + H+ (EC 3.1.4.16; CYCPHOSDIESTER-RXN)
   enzyme: exported 2',3'-cyclic-nucleotide 2'-phosphodiesterase, 2' (or 3') nucleotidase and 5' nucleotidase, encoded by yfkN (BSU07840)
- H2O + 1D-myo-inositol 1-monophosphate => myo-inositol + phosphate (EC 3.1.3.25; RXN0-5408)
   enzyme: inositol monophosphatase, encoded by suhB (BSU14670)
- H2O + 2-phosphoglycolate => glycolate + phosphate (EC 3.1.3.18; GPH-RXN)
   enzyme: putative phosphoglycolate phosphatase, encoded by yhcW (BSU09240)
- a deoxyribonucleic acid + H2O => a [DNA]-3'-hydroxyl + a 5'-phospho-[DNA] (EC 3.1.21.7; 3.1.21.7-RXN)
   enzyme: putative deoxyribonuclease V, encoded by ywqL (BSU36170)
- a ribonucleoside 5'-monophosphate + H2O => a ribonucleoside + phosphate (EC 3.1.3.5; 5-NUCLEOTID-RXN)
   enzyme: exported 2',3'-cyclic-nucleotide 2'-phosphodiesterase, 2' (or 3') nucleotidase and 5' nucleotidase, encoded by yfkN (BSU07840)
- a phosphate monoester + H2O => an alcohol + phosphate (EC 3.1.3.1; ALKAPHOSPHA-RXN)
   enzyme: alkaline phosphatase A, encoded by phoA (BSU09410)
   enzyme: alkaline phosphatase III, encoded by phoB (BSU05740)
   enzyme: phosphodiesterase/alkaline phosphatase D, encoded by phoD (BSU02620)
- a tRNA precursor with a 5' extension and a short 3' extension + H2O => a tRNA precursor with a short 3' extension + a single-stranded RNA (EC 3.1.26.5; 3.1.26.5-RXN)
   enzyme: ribonuclease P, gene not recorded
- 1D-myo-inositol 1,2,3,4,5,6-hexakisphosphate + H2O => D-myo-inositol (1,2,4,5,6)-pentakisphosphate + phosphate (EC 3.1.3.8; RXN0-1001)
   enzyme: phytase, encoded by phy (BSU19800)
- a generic polynucleotide substrate + H2O => a 3' phosphooligonucleotide RNA + a ribonucleoside 3'-phosphate (EC 3.1.31.1; 3.1.31.1-RXN)
   enzyme: endonuclease, encoded by yhcR (BSU09190); cofactors: Ca2+; evidence: experimental, PMID 15292138
- ethylphosphate + H2O => phosphate + ethanol (EC 3.1.3.1; RXN-8748)
   enzyme: alkaline phosphatase A, encoded by phoA (BSU09410)
   enzyme: alkaline phosphatase III, encoded by phoB (BSU05740)
- L(or D)-O-phosphoserine + H2O + H+ => D-or-L-serine + phosphate (EC 3.1.3.3; PSERPHOSPHA-RXN)
   enzyme: serine phosphatase, encoded by rsbP (BSU34110)
- a carboxylic ester + H2O => an alcohol + a carboxylate + H+ (EC 3.1.1.1; CARBOXYLESTERASE-RXN)
   enzyme: carboxylesterase NP, encoded by nap (BSU05440)
   enzyme: carboxylesterase, encoded by yvaK (BSU33620); evidence: experimental, PMID 12436314. Note: The range of substrates for this enzyme has been investigated in [PMID 12436314]. Methyl caproate was the best of the tested substrates.
   enzyme: para-nitrobenzyl esterase, encoded by pnbA (BSU34390)
- glycerol 1-phosphate + H2O => glycerol + phosphate (EC 3.1.3.21; GLYCEROL-1-PHOSPHATASE-RXN)
   enzyme: glycerol-3-phosphatase, encoded by ppaX (BSU34970), yhcW (BSU09240); evidence: experimental, PMID 22353596
- RNase II degradation substrate mRNA + n H2O => n nucleoside 5'-monophosphate (EC 3.1.13.1; 3.1.13.1-RXN)
   enzyme: ribonuclease R, encoded by rnr (BSU33610)
- IMP + H2O => inosine + phosphate (EC 3.1.3.5; RXN-7607)
   enzyme: exported 2',3'-cyclic-nucleotide 2'-phosphodiesterase, 2' (or 3') nucleotidase and 5' nucleotidase, encoded by yfkN (BSU07840)
- RNase III mRNA processing substrate + 2 H2O => RNase III processing product mRNA + 2 single-stranded RNA (EC 3.1.26.3; 3.1.26.3-RXN)
   enzyme: ribonuclease III, encoded by rnc (BSU15930)
- a ribonucleic acid + H2O => a ribonucleoside 3'-phosphate + a 3' phosphooligonucleotide RNA (EC 3.1.27.5; 3.1.27.5-RXN)
   enzyme: putative RNAse, encoded by ykuK (BSU14110)
- an acyl-CoA + H2O => coenzyme A + a carboxylate + H+ (EC 3.1.2.20; ACYL-COA-HYDROLASE-RXN)
   enzyme: putative acyl-CoA hydrolase, encoded by ykhA (BSU13030)
   enzyme: putative acyl-CoA thioesterase, encoded by yneP (BSU18040)
- a methyl jasmonate + H2O => a jasmonate + methanol + H+ (EC 3.1.1.1; RXN-10767)
   enzyme: carboxylesterase NP, encoded by nap (BSU05440)
- a myo-inositol monophosphate + H2O => myo-inositol + phosphate (EC 3.1.3.25; RXN-10949)
   enzyme: inositol monophosphatase, encoded by suhB (BSU14670)
- a single stranded DNA + H2O => a ribonucleoside 5'-monophosphate + a single-stranded oligodeoxyribonucleotide (EC 3.1.11.6; 3.1.11.6-RXN)
   enzyme: exodeoxyribonuclease VII, encoded by xseB (BSU24290) + xseA (BSU24300)
- DNA combined with exogenous DNA to form a recombinational junction + H2O => resolution of recombinational junction formation of two intact strands (EC 3.1.22.4; 3.1.22.4-RXN)
   enzyme: putative Holliday junction resolvase, encoded by yrrK (BSU27390)
   enzyme: Holliday junction resolvase, encoded by recU (BSU22310)
- a RNA-DNA hybrid + n H2O => DNA + n nucleoside 5'-monophosphate (EC 3.1.26.4; 3.1.26.4-RXN)
   enzyme: ribonuclease HII, encoded by rnhB (BSU16060)
- an mRNA + H2O => a single-stranded RNA + a single-stranded RNA (EC 3.1.26; RXN0-6381)
   enzyme: putative RNAse, encoded by ykuK (BSU14110)
- H2O + an N-modified aminoacyl-[tRNA] => a tRNA + an N-modified amino acid + 2 H+ (EC 3.1.1.29; AMINOCYL-TRNA-HYDROLASE-RXN)
   enzyme: peptidyl-tRNA hydrolase, encoded by pth (BSU00530)
- a deoxyribonucleic acid + H2O => a deoxyribonucleic acid + a nucleoside 5'-monophosphate (EC 3.1.11.2; 3.1.11.2-RXN)
   enzyme: apurinic/apyrimidinic endonuclease, encoded by exoAA (BSU40880)
- a [protein]-L-glutamate-O5-methyl-ester + H2O => a [protein]-α-L-glutamate + methanol + H+ (EC 3.1.1.61; MCPMETEST-RXN)
   enzyme: methyl-accepting chemotaxis proteins (MCP)-glutamate methylesterase, encoded by cheB (BSU16420)
- a [protein]-L-tyrosine phosphate + H2O => phosphate + a [protein]-L-tyrosine (EC 3.1.3.48; PROTEIN-TYROSINE-PHOSPHATASE-RXN)
   enzyme: protein-tyrosine-phosphatase, encoded by yfkJ (BSU07880)
   enzyme: protein tyrosine-phosphatase, encoded by ptpZ (BSU36240); cofactors: Mn2+; inhibited by vanadate (competitive); evidence: experimental, PMID 15866923, 12970183. Note: Kinetic parameters were assayed with pNPP as substrate [PMID 15866923].
- a [protein] (L-serine/L-threonine) phosphate + H2O => a [protein]-(L-serine/L-threonine) + phosphate (EC 3.1.3.16; 3.1.3.16-RXN)
   enzyme: phosphorylated protein phosphatase, encoded by prpC (BSU15760)
   enzyme: serine phosphatase, encoded by spoIIE (BSU00640)
